titanium dioxide (part 9 of 13)
Mus musculus, Comparative Toxicogenomics Database, MeSH C009495

- [titanium dioxide co-treated with Azoxymethane co-treated with Dextran Sulfate] results in increased expression of KIT mRNA (PMID 29950665)
- [titanium dioxide co-treated with Azoxymethane co-treated with Dextran Sulfate] results in increased expression of KITL mRNA (PMID 29950665)
- [titanium dioxide co-treated with Azoxymethane co-treated with Dextran Sulfate] results in decreased expression of KLB mRNA (PMID 29950665)
- [titanium dioxide co-treated with Azoxymethane co-treated with Dextran Sulfate] results in increased expression of KLK1 mRNA (PMID 29950665)
- [titanium dioxide co-treated with Azoxymethane co-treated with Dextran Sulfate] results in increased expression of KLK1B21 mRNA (PMID 29950665)
- [titanium dioxide co-treated with Azoxymethane co-treated with Dextran Sulfate] results in increased expression of KLK1B22 mRNA (PMID 29950665)
- [titanium dioxide co-treated with Azoxymethane co-treated with Dextran Sulfate] results in increased expression of KLK1B24 mRNA (PMID 29950665)
- [titanium dioxide co-treated with Azoxymethane co-treated with Dextran Sulfate] results in increased expression of KLK1B26 mRNA (PMID 29950665)
- [titanium dioxide co-treated with Azoxymethane co-treated with Dextran Sulfate] results in increased expression of KLK1B3 mRNA (PMID 29950665)
- [titanium dioxide co-treated with Azoxymethane co-treated with Dextran Sulfate] results in increased expression of KLK1B4 mRNA (PMID 29950665)
- [titanium dioxide co-treated with Azoxymethane co-treated with Dextran Sulfate] results in increased expression of KLK1B5 mRNA (PMID 29950665)
- [titanium dioxide co-treated with Azoxymethane co-treated with Dextran Sulfate] results in increased expression of KLK1B8 mRNA (PMID 29950665)
- [titanium dioxide co-treated with Azoxymethane co-treated with Dextran Sulfate] results in decreased expression of KLRA4 mRNA (PMID 29950665)
- [titanium dioxide co-treated with Azoxymethane co-treated with Dextran Sulfate] results in increased expression of KRAS mRNA (PMID 29950665)
- [titanium dioxide co-treated with Azoxymethane co-treated with Dextran Sulfate] results in increased expression of L1CAM mRNA (PMID 29950665)
- [titanium dioxide co-treated with Azoxymethane co-treated with Dextran Sulfate] results in decreased expression of LAMA5 mRNA (PMID 29950665)
- [titanium dioxide co-treated with Azoxymethane co-treated with Dextran Sulfate] results in decreased expression of LAMB2 mRNA (PMID 29950665)
- [titanium dioxide co-treated with Azoxymethane co-treated with Dextran Sulfate] results in increased expression of LAMB3 mRNA (PMID 29950665)
- [titanium dioxide co-treated with Azoxymethane co-treated with Dextran Sulfate] results in decreased expression of LAMC1 mRNA (PMID 29950665)
- [titanium dioxide co-treated with Azoxymethane co-treated with Dextran Sulfate] results in decreased expression of LAT2 mRNA (PMID 29950665)
- [titanium dioxide co-treated with Azoxymethane co-treated with Dextran Sulfate] results in increased expression of LDHAL6B mRNA (PMID 29950665)
- [titanium dioxide co-treated with Azoxymethane co-treated with Dextran Sulfate] results in decreased expression of LDHB mRNA (PMID 29950665)
- [titanium dioxide co-treated with Azoxymethane co-treated with Dextran Sulfate] results in increased expression of LGR4 mRNA (PMID 29950665)
- [titanium dioxide co-treated with Azoxymethane co-treated with Dextran Sulfate] results in decreased expression of LGR6 mRNA (PMID 29950665)
- [titanium dioxide co-treated with Azoxymethane co-treated with Dextran Sulfate] affects the expression of LHCGR mRNA (PMID 29950665)
- [titanium dioxide co-treated with Azoxymethane co-treated with Dextran Sulfate] results in decreased expression of LIMK1 mRNA (PMID 29950665)
- [titanium dioxide co-treated with Azoxymethane co-treated with Dextran Sulfate] results in decreased expression of LOX mRNA (PMID 29950665)
- [titanium dioxide co-treated with Azoxymethane co-treated with Dextran Sulfate] results in decreased expression of LOXL1 mRNA (PMID 29950665)
- [titanium dioxide co-treated with Azoxymethane co-treated with Dextran Sulfate] results in decreased expression of LPAR2 mRNA (PMID 29950665)
- [titanium dioxide co-treated with Azoxymethane co-treated with Dextran Sulfate] results in increased expression of LPAR3 mRNA (PMID 29950665)
- [titanium dioxide co-treated with Azoxymethane co-treated with Dextran Sulfate] results in decreased expression of LPAR4 mRNA (PMID 29950665)
- [titanium dioxide co-treated with Azoxymethane co-treated with Dextran Sulfate] results in increased expression of LRP1 mRNA (PMID 29950665)
- [titanium dioxide co-treated with Azoxymethane co-treated with Dextran Sulfate] results in decreased expression of LRP2 mRNA (PMID 29950665)
- [titanium dioxide co-treated with Azoxymethane co-treated with Dextran Sulfate] results in decreased expression of LTB4R1 mRNA (PMID 29950665)
- [titanium dioxide co-treated with Azoxymethane co-treated with Dextran Sulfate] results in decreased expression of LTBP3 mRNA (PMID 29950665)
- [titanium dioxide co-treated with Azoxymethane co-treated with Dextran Sulfate] results in decreased expression of LTBP4 mRNA (PMID 29950665)
- [titanium dioxide co-treated with Azoxymethane co-treated with Dextran Sulfate] results in decreased expression of MAG mRNA (PMID 29950665)
- [titanium dioxide co-treated with Azoxymethane co-treated with Dextran Sulfate] results in increased expression of MAOA mRNA (PMID 29950665)
- U 0126 inhibits the reaction [titanium dioxide results in increased activity of MAPK1 protein] (PMID 19695278)
- [titanium dioxide co-treated with Azoxymethane co-treated with Dextran Sulfate] results in decreased expression of MAPK10 mRNA (PMID 29950665)
- U 0126 inhibits the reaction [titanium dioxide results in increased activity of MAPK3 protein] (PMID 19695278)
- [titanium dioxide co-treated with Azoxymethane co-treated with Dextran Sulfate] results in decreased expression of MASP1 mRNA (PMID 29950665)
- [titanium dioxide co-treated with Azoxymethane co-treated with Dextran Sulfate] results in decreased expression of MATN4 mRNA (PMID 29950665)
- [titanium dioxide co-treated with Azoxymethane co-treated with Dextran Sulfate] results in decreased expression of MC4R mRNA (PMID 29950665)
- [titanium dioxide co-treated with Azoxymethane co-treated with Dextran Sulfate] results in decreased expression of MDK mRNA (PMID 29950665)
- [titanium dioxide co-treated with Azoxymethane co-treated with Dextran Sulfate] results in increased expression of MEP1A mRNA (PMID 29950665)
- [titanium dioxide co-treated with Azoxymethane co-treated with Dextran Sulfate] results in increased expression of MEP1B mRNA (PMID 29950665)
- [titanium dioxide co-treated with Azoxymethane co-treated with Dextran Sulfate] results in decreased expression of MFAP4 mRNA (PMID 29950665)
- [titanium dioxide co-treated with Azoxymethane co-treated with Dextran Sulfate] results in decreased expression of MFAP5 mRNA (PMID 29950665)
- [titanium dioxide co-treated with Azoxymethane co-treated with Dextran Sulfate] results in decreased expression of MGP mRNA (PMID 29950665)
- [titanium dioxide co-treated with Azoxymethane co-treated with Dextran Sulfate] results in increased expression of MGST2 mRNA (PMID 29950665)
- [titanium dioxide co-treated with Azoxymethane co-treated with Dextran Sulfate] results in increased expression of MGST3 mRNA (PMID 29950665)
- [titanium dioxide co-treated with Azoxymethane co-treated with Dextran Sulfate] results in decreased expression of MIOX mRNA (PMID 29950665)
- [titanium dioxide co-treated with Azoxymethane co-treated with Dextran Sulfate] results in decreased expression of MME mRNA (PMID 29950665)
- [titanium dioxide co-treated with Azoxymethane co-treated with Dextran Sulfate] results in decreased expression of MMP10 mRNA (PMID 29950665)
- [titanium dioxide co-treated with Azoxymethane co-treated with Dextran Sulfate] results in decreased expression of MMP12 mRNA (PMID 29950665)
- [titanium dioxide co-treated with Azoxymethane co-treated with Dextran Sulfate] results in decreased expression of MMP13 mRNA (PMID 29950665)
- [titanium dioxide co-treated with Azoxymethane co-treated with Dextran Sulfate] results in decreased expression of MMP14 mRNA (PMID 29950665)
- [titanium dioxide co-treated with Azoxymethane co-treated with Dextran Sulfate] results in increased expression of MMP15 mRNA (PMID 29950665)
- [titanium dioxide co-treated with Azoxymethane co-treated with Dextran Sulfate] results in decreased expression of MMP19 mRNA (PMID 29950665)
- [titanium dioxide co-treated with Azoxymethane co-treated with Dextran Sulfate] results in decreased expression of MMP2 mRNA (PMID 29950665)
- [titanium dioxide co-treated with Azoxymethane co-treated with Dextran Sulfate] results in decreased expression of MMP23 mRNA (PMID 29950665)
- [titanium dioxide co-treated with Azoxymethane co-treated with Dextran Sulfate] results in decreased expression of MMP8 mRNA (PMID 29950665)
- [titanium dioxide co-treated with Azoxymethane co-treated with Dextran Sulfate] results in decreased expression of MMP9 mRNA (PMID 29950665)
- [titanium dioxide co-treated with Azoxymethane co-treated with Dextran Sulfate] results in increased expression of MMUT mRNA (PMID 29950665)
- [titanium dioxide co-treated with Azoxymethane co-treated with Dextran Sulfate] results in decreased expression of MNDAL mRNA (PMID 29950665)
- [titanium dioxide co-treated with Azoxymethane co-treated with Dextran Sulfate] results in increased expression of MPI mRNA (PMID 29950665)
- [titanium dioxide co-treated with Azoxymethane co-treated with Dextran Sulfate] results in increased expression of MRGPRB4 mRNA (PMID 29950665)
- [titanium dioxide co-treated with Azoxymethane co-treated with Dextran Sulfate] results in decreased expression of MSN mRNA (PMID 29950665)
- Resveratrol promotes the reaction [titanium dioxide results in increased expression of MT1 mRNA] (PMID 31298478)
- [titanium dioxide co-treated with Azoxymethane co-treated with Dextran Sulfate] results in decreased expression of MT1 mRNA (PMID 29950665)
- Resveratrol inhibits the reaction [titanium dioxide results in increased expression of MTMR4 mRNA] (PMID 31298478)
- [titanium dioxide co-treated with Azoxymethane co-treated with Dextran Sulfate] results in decreased expression of MTNR1A mRNA (PMID 29950665)
- [titanium dioxide co-treated with Azoxymethane co-treated with Dextran Sulfate] results in decreased expression of MTNR1B mRNA (PMID 29950665)
- [titanium dioxide co-treated with Azoxymethane co-treated with Dextran Sulfate] results in increased expression of MUC13 mRNA (PMID 29950665)
- [titanium dioxide co-treated with Azoxymethane co-treated with Dextran Sulfate] results in increased expression of MUC4 mRNA (PMID 29950665)
- Resveratrol inhibits the reaction [titanium dioxide results in increased expression of MUG2 mRNA] (PMID 31298478)
- Resveratrol inhibits the reaction [titanium dioxide results in decreased expression of MUP1 mRNA] (PMID 31298478)
- Resveratrol inhibits the reaction [titanium dioxide results in decreased expression of MUP14 mRNA] (PMID 31298478)
- Resveratrol inhibits the reaction [titanium dioxide results in decreased expression of MUP21 mRNA] (PMID 31298478)
- Resveratrol inhibits the reaction [titanium dioxide results in decreased expression of MUP3 mRNA] (PMID 31298478)
- Resveratrol inhibits the reaction [titanium dioxide results in decreased expression of MUP5 mRNA] (PMID 31298478)
- Resveratrol inhibits the reaction [titanium dioxide results in decreased expression of MUP9 mRNA] (PMID 31298478)
- [titanium dioxide co-treated with Azoxymethane co-treated with Dextran Sulfate] results in decreased expression of MUSK mRNA (PMID 29950665)
- [titanium dioxide co-treated with Azoxymethane co-treated with Dextran Sulfate] results in decreased expression of MYBPC1 mRNA (PMID 29950665)
- [titanium dioxide co-treated with Azoxymethane co-treated with Dextran Sulfate] results in decreased expression of MYBPC2 mRNA (PMID 29950665)
- [titanium dioxide co-treated with Azoxymethane co-treated with Dextran Sulfate] results in decreased expression of MYBPC3 mRNA (PMID 29950665)
- [titanium dioxide co-treated with Azoxymethane co-treated with Dextran Sulfate] results in decreased expression of MYH8 mRNA (PMID 29950665)
- [titanium dioxide co-treated with Azoxymethane co-treated with Dextran Sulfate] results in decreased expression of MYL1 mRNA (PMID 29950665)
- [titanium dioxide co-treated with Azoxymethane co-treated with Dextran Sulfate] results in decreased expression of MYL3 mRNA (PMID 29950665)
- [titanium dioxide co-treated with Azoxymethane co-treated with Dextran Sulfate] results in decreased expression of MYLK2 mRNA (PMID 29950665)
- [titanium dioxide co-treated with Azoxymethane co-treated with Dextran Sulfate] results in decreased expression of MYO7A mRNA (PMID 29950665)
- [titanium dioxide co-treated with Azoxymethane co-treated with Dextran Sulfate] affects the expression of NALCN mRNA (PMID 29950665)
- [titanium dioxide co-treated with Azoxymethane co-treated with Dextran Sulfate] results in increased expression of NANS mRNA (PMID 29950665)
- [titanium dioxide co-treated with Azoxymethane co-treated with Dextran Sulfate] results in increased expression of NAT2 mRNA (PMID 29950665)
- [titanium dioxide co-treated with Azoxymethane co-treated with Dextran Sulfate] affects the expression of NAT3 mRNA (PMID 29950665)
- [titanium dioxide co-treated with Azoxymethane co-treated with Dextran Sulfate] results in decreased expression of NCAN mRNA (PMID 29950665)
- [titanium dioxide co-treated with Azoxymethane co-treated with Dextran Sulfate] results in increased expression of NCEH1 mRNA (PMID 29950665)
- [titanium dioxide co-treated with Azoxymethane co-treated with Dextran Sulfate] results in decreased expression of NCKIPSD mRNA (PMID 29950665)
- [titanium dioxide co-treated with Azoxymethane co-treated with Dextran Sulfate] results in increased expression of NCOR2 mRNA (PMID 29950665)
- [titanium dioxide co-treated with Azoxymethane co-treated with Dextran Sulfate] results in decreased expression of NEB mRNA (PMID 29950665)
- [titanium dioxide co-treated with Azoxymethane co-treated with Dextran Sulfate] results in increased expression of NEUROD1 mRNA (PMID 29950665)
- Grape Seed Proanthocyanidins inhibits the reaction [titanium dioxide results in decreased expression of NFE2L2 protein] (PMID 28780322)
- titanium dioxide results in decreased expression of and results in increased phosphorylation of NFKBIA protein (PMID 31769605)
- Resveratrol inhibits the reaction [titanium dioxide results in decreased expression of NHSL3 mRNA] (PMID 31298478)
- [titanium dioxide co-treated with Azoxymethane co-treated with Dextran Sulfate] results in decreased expression of NID2 mRNA (PMID 29950665)
- [titanium dioxide co-treated with Azoxymethane co-treated with Dextran Sulfate] results in increased expression of NKX2-2 mRNA (PMID 29950665)
- [titanium dioxide co-treated with Azoxymethane co-treated with Dextran Sulfate] results in decreased expression of NLGN1 mRNA (PMID 29950665)
- [titanium dioxide co-treated with Azoxymethane co-treated with Dextran Sulfate] results in decreased expression of NLGN3 mRNA (PMID 29950665)
- [titanium dioxide co-treated with Azoxymethane co-treated with Dextran Sulfate] results in decreased expression of NLRP1A mRNA (PMID 29950665)
- [titanium dioxide co-treated with Azoxymethane co-treated with Dextran Sulfate] results in decreased expression of NMB mRNA (PMID 29950665)
- [titanium dioxide co-treated with Azoxymethane co-treated with Dextran Sulfate] results in increased expression of NMUR2 mRNA (PMID 29950665)
- Acetylcysteine inhibits the reaction [titanium dioxide results in increased expression of NOS2 protein] (PMID 25406100)
- pimagedine inhibits the reaction [titanium dioxide results in increased expression of NOS2 protein] (PMID 25406100)
- [titanium dioxide co-treated with Azoxymethane co-treated with Dextran Sulfate] results in decreased expression of NOS3 mRNA (PMID 29950665)
- [titanium dioxide co-treated with Azoxymethane co-treated with Dextran Sulfate] results in decreased expression of NPY mRNA (PMID 29950665)
- [titanium dioxide co-treated with Azoxymethane co-treated with Dextran Sulfate] results in decreased expression of NPY1R mRNA (PMID 29950665)
- [titanium dioxide co-treated with Azoxymethane co-treated with Dextran Sulfate] results in increased expression of NPY2R mRNA (PMID 29950665)
- Grape Seed Proanthocyanidins inhibits the reaction [titanium dioxide results in decreased expression of NQO1 protein] (PMID 28780322)
- [titanium dioxide co-treated with Azoxymethane co-treated with Dextran Sulfate] results in increased expression of NR1H4 mRNA (PMID 29950665)
- [titanium dioxide co-treated with Azoxymethane co-treated with Dextran Sulfate] results in increased expression of NR1I2 mRNA (PMID 29950665)
- [titanium dioxide co-treated with Azoxymethane co-treated with Dextran Sulfate] results in increased expression of NR5A2 mRNA (PMID 29950665)
- [titanium dioxide co-treated with Azoxymethane co-treated with Dextran Sulfate] results in decreased expression of NRP1 mRNA (PMID 29950665)
- [titanium dioxide co-treated with Azoxymethane co-treated with Dextran Sulfate] results in decreased expression of NTNG1 mRNA (PMID 29950665)
- [titanium dioxide co-treated with Azoxymethane co-treated with Dextran Sulfate] results in increased expression of NTS mRNA (PMID 29950665)
- Resveratrol inhibits the reaction [titanium dioxide results in decreased expression of NUDT7 mRNA] (PMID 31298478)
- [titanium dioxide co-treated with Azoxymethane co-treated with Dextran Sulfate] results in increased expression of OLFR100 mRNA (PMID 29950665)
- [titanium dioxide co-treated with Azoxymethane co-treated with Dextran Sulfate] results in decreased expression of OLFR197 mRNA (PMID 29950665)
- [titanium dioxide co-treated with Azoxymethane co-treated with Dextran Sulfate] results in decreased expression of OPN1MW mRNA (PMID 29950665)
- [titanium dioxide co-treated with Azoxymethane co-treated with Dextran Sulfate] results in decreased expression of OPRD1 mRNA (PMID 29950665)
- [titanium dioxide co-treated with Azoxymethane co-treated with Dextran Sulfate] results in increased expression of OPRK1 mRNA (PMID 29950665)
- [titanium dioxide co-treated with Azoxymethane co-treated with Dextran Sulfate] results in increased expression of OR10AD1 mRNA (PMID 29950665)
- [titanium dioxide co-treated with Azoxymethane co-treated with Dextran Sulfate] results in decreased expression of OR10AG57 mRNA (PMID 29950665)
- [titanium dioxide co-treated with Azoxymethane co-treated with Dextran Sulfate] results in increased expression of OR10AL6 mRNA (PMID 29950665)
- [titanium dioxide co-treated with Azoxymethane co-treated with Dextran Sulfate] results in increased expression of OR10B1 mRNA (PMID 29950665)
- [titanium dioxide co-treated with Azoxymethane co-treated with Dextran Sulfate] results in increased expression of OR10D5 mRNA (PMID 29950665)
- [titanium dioxide co-treated with Azoxymethane co-treated with Dextran Sulfate] results in decreased expression of OR10H28 mRNA (PMID 29950665)
- [titanium dioxide co-treated with Azoxymethane co-treated with Dextran Sulfate] results in decreased expression of OR10J3 mRNA (PMID 29950665)
- [titanium dioxide co-treated with Azoxymethane co-treated with Dextran Sulfate] results in increased expression of OR10V5 mRNA (PMID 29950665)
- [titanium dioxide co-treated with Azoxymethane co-treated with Dextran Sulfate] results in increased expression of OR11A4 mRNA (PMID 29950665)
- [titanium dioxide co-treated with Azoxymethane co-treated with Dextran Sulfate] results in increased expression of OR11G7 mRNA (PMID 29950665)
- [titanium dioxide co-treated with Azoxymethane co-treated with Dextran Sulfate] results in decreased expression of OR11M3 mRNA (PMID 29950665)
- [titanium dioxide co-treated with Azoxymethane co-treated with Dextran Sulfate] results in increased expression of OR11N2 mRNA (PMID 29950665)
- [titanium dioxide co-treated with Azoxymethane co-treated with Dextran Sulfate] results in increased expression of OR12J3 mRNA (PMID 29950665)
- [titanium dioxide co-treated with Azoxymethane co-treated with Dextran Sulfate] results in decreased expression of OR12K5 mRNA (PMID 29950665)
- [titanium dioxide co-treated with Azoxymethane co-treated with Dextran Sulfate] results in decreased expression of OR12K7 mRNA (PMID 29950665)
- [titanium dioxide co-treated with Azoxymethane co-treated with Dextran Sulfate] results in decreased expression of OR13A17 mRNA (PMID 29950665)
- [titanium dioxide co-treated with Azoxymethane co-treated with Dextran Sulfate] results in decreased expression of OR13A18 mRNA (PMID 29950665)
- [titanium dioxide co-treated with Azoxymethane co-treated with Dextran Sulfate] results in decreased expression of OR13A20 mRNA (PMID 29950665)
- [titanium dioxide co-treated with Azoxymethane co-treated with Dextran Sulfate] results in increased expression of OR13A24 mRNA (PMID 29950665)
- [titanium dioxide co-treated with Azoxymethane co-treated with Dextran Sulfate] results in decreased expression of OR13C25 mRNA (PMID 29950665)
- [titanium dioxide co-treated with Azoxymethane co-treated with Dextran Sulfate] results in increased expression of OR13L2 mRNA (PMID 29950665)
- [titanium dioxide co-treated with Azoxymethane co-treated with Dextran Sulfate] results in increased expression of OR13P3 mRNA (PMID 29950665)
- [titanium dioxide co-treated with Azoxymethane co-treated with Dextran Sulfate] results in increased expression of OR13P5 mRNA (PMID 29950665)
- [titanium dioxide co-treated with Azoxymethane co-treated with Dextran Sulfate] results in increased expression of OR14J10 mRNA (PMID 29950665)
- [titanium dioxide co-treated with Azoxymethane co-treated with Dextran Sulfate] results in increased expression of OR14J7 mRNA (PMID 29950665)
- [titanium dioxide co-treated with Azoxymethane co-treated with Dextran Sulfate] results in increased expression of OR1AD1 mRNA (PMID 29950665)
- [titanium dioxide co-treated with Azoxymethane co-treated with Dextran Sulfate] results in increased expression of OR1B1 mRNA (PMID 29950665)
- [titanium dioxide co-treated with Azoxymethane co-treated with Dextran Sulfate] results in decreased expression of OR1E1F mRNA (PMID 29950665)
- [titanium dioxide co-treated with Azoxymethane co-treated with Dextran Sulfate] results in increased expression of OR1E26 mRNA (PMID 29950665)
- [titanium dioxide co-treated with Azoxymethane co-treated with Dextran Sulfate] results in increased expression of OR1F19 mRNA (PMID 29950665)
- [titanium dioxide co-treated with Azoxymethane co-treated with Dextran Sulfate] results in decreased expression of OR1J10 mRNA (PMID 29950665)
- [titanium dioxide co-treated with Azoxymethane co-treated with Dextran Sulfate] results in increased expression of OR1J13 mRNA (PMID 29950665)
- [titanium dioxide co-treated with Azoxymethane co-treated with Dextran Sulfate] results in decreased expression of OR1J15 mRNA (PMID 29950665)
- [titanium dioxide co-treated with Azoxymethane co-treated with Dextran Sulfate] results in increased expression of OR1M1 mRNA (PMID 29950665)
- [titanium dioxide co-treated with Azoxymethane co-treated with Dextran Sulfate] results in decreased expression of OR1O2 mRNA (PMID 29950665)
- [titanium dioxide co-treated with Azoxymethane co-treated with Dextran Sulfate] results in increased expression of OR1Q1 mRNA (PMID 29950665)
- [titanium dioxide co-treated with Azoxymethane co-treated with Dextran Sulfate] affects the expression of OR1R1 mRNA (PMID 29950665)
- [titanium dioxide co-treated with Azoxymethane co-treated with Dextran Sulfate] results in decreased expression of OR1S2 mRNA (PMID 29950665)
- [titanium dioxide co-treated with Azoxymethane co-treated with Dextran Sulfate] results in decreased expression of OR2A54 mRNA (PMID 29950665)
- [titanium dioxide co-treated with Azoxymethane co-treated with Dextran Sulfate] results in decreased expression of OR2A57 mRNA (PMID 29950665)
- [titanium dioxide co-treated with Azoxymethane co-treated with Dextran Sulfate] results in decreased expression of OR2AD1 mRNA (PMID 29950665)
- [titanium dioxide co-treated with Azoxymethane co-treated with Dextran Sulfate] results in decreased expression of OR2AG17 mRNA (PMID 29950665)
- [titanium dioxide co-treated with Azoxymethane co-treated with Dextran Sulfate] results in decreased expression of OR2AG2 mRNA (PMID 29950665)
- [titanium dioxide co-treated with Azoxymethane co-treated with Dextran Sulfate] results in increased expression of OR2AJ5 mRNA (PMID 29950665)
- [titanium dioxide co-treated with Azoxymethane co-treated with Dextran Sulfate] affects the expression of OR2AK4 mRNA (PMID 29950665)
- [titanium dioxide co-treated with Azoxymethane co-treated with Dextran Sulfate] results in increased expression of OR2AV9 mRNA (PMID 29950665)
- [titanium dioxide co-treated with Azoxymethane co-treated with Dextran Sulfate] results in increased expression of OR2B4 mRNA (PMID 29950665)
- [titanium dioxide co-treated with Azoxymethane co-treated with Dextran Sulfate] results in decreased expression of OR2B7 mRNA (PMID 29950665)
- [titanium dioxide co-treated with Azoxymethane co-treated with Dextran Sulfate] affects the expression of OR2D2B mRNA (PMID 29950665)
- [titanium dioxide co-treated with Azoxymethane co-treated with Dextran Sulfate] results in decreased expression of OR2D3B mRNA (PMID 29950665)
- [titanium dioxide co-treated with Azoxymethane co-treated with Dextran Sulfate] results in decreased expression of OR2F2 mRNA (PMID 29950665)
- [titanium dioxide co-treated with Azoxymethane co-treated with Dextran Sulfate] results in increased expression of OR2G1 mRNA (PMID 29950665)
- [titanium dioxide co-treated with Azoxymethane co-treated with Dextran Sulfate] results in decreased expression of OR2L13 mRNA (PMID 29950665)
- [titanium dioxide co-treated with Azoxymethane co-treated with Dextran Sulfate] results in increased expression of OR2L13B mRNA (PMID 29950665)
- [titanium dioxide co-treated with Azoxymethane co-treated with Dextran Sulfate] results in decreased expression of OR2O1 mRNA (PMID 29950665)
- [titanium dioxide co-treated with Azoxymethane co-treated with Dextran Sulfate] results in increased expression of OR2R11 mRNA (PMID 29950665)
- [titanium dioxide co-treated with Azoxymethane co-treated with Dextran Sulfate] results in decreased expression of OR2R3 mRNA (PMID 29950665)
- [titanium dioxide co-treated with Azoxymethane co-treated with Dextran Sulfate] results in increased expression of OR2T26 mRNA (PMID 29950665)
- [titanium dioxide co-treated with Azoxymethane co-treated with Dextran Sulfate] results in decreased expression of OR2T43 mRNA (PMID 29950665)
- [titanium dioxide co-treated with Azoxymethane co-treated with Dextran Sulfate] results in decreased expression of OR2T48 mRNA (PMID 29950665)
- [titanium dioxide co-treated with Azoxymethane co-treated with Dextran Sulfate] results in decreased expression of OR2V2 mRNA (PMID 29950665)
- [titanium dioxide co-treated with Azoxymethane co-treated with Dextran Sulfate] results in increased expression of OR2W4 mRNA (PMID 29950665)
- [titanium dioxide co-treated with Azoxymethane co-treated with Dextran Sulfate] results in decreased expression of OR2Y14 mRNA (PMID 29950665)
- [titanium dioxide co-treated with Azoxymethane co-treated with Dextran Sulfate] results in decreased expression of OR2Y15 mRNA (PMID 29950665)
- [titanium dioxide co-treated with Azoxymethane co-treated with Dextran Sulfate] results in increased expression of OR2Y1G mRNA (PMID 29950665)
- [titanium dioxide co-treated with Azoxymethane co-treated with Dextran Sulfate] results in increased expression of OR2Z8 mRNA (PMID 29950665)
- [titanium dioxide co-treated with Azoxymethane co-treated with Dextran Sulfate] results in decreased expression of OR2Z9 mRNA (PMID 29950665)
- [titanium dioxide co-treated with Azoxymethane co-treated with Dextran Sulfate] results in decreased expression of OR3A1D mRNA (PMID 29950665)
- [titanium dioxide co-treated with Azoxymethane co-treated with Dextran Sulfate] results in increased expression of OR3A4 mRNA (PMID 29950665)
- [titanium dioxide co-treated with Azoxymethane co-treated with Dextran Sulfate] results in decreased expression of OR4B1B mRNA (PMID 29950665)
- [titanium dioxide co-treated with Azoxymethane co-treated with Dextran Sulfate] results in increased expression of OR4B1D mRNA (PMID 29950665)
- [titanium dioxide co-treated with Azoxymethane co-treated with Dextran Sulfate] results in increased expression of OR4C10B mRNA (PMID 29950665)
- [titanium dioxide co-treated with Azoxymethane co-treated with Dextran Sulfate] results in increased expression of OR4C112 mRNA (PMID 29950665)
- [titanium dioxide co-treated with Azoxymethane co-treated with Dextran Sulfate] results in decreased expression of OR4C113 mRNA (PMID 29950665)
- [titanium dioxide co-treated with Azoxymethane co-treated with Dextran Sulfate] results in decreased expression of OR4C117 mRNA (PMID 29950665)
- [titanium dioxide co-treated with Azoxymethane co-treated with Dextran Sulfate] affects the expression of OR4C121 mRNA (PMID 29950665)
- [titanium dioxide co-treated with Azoxymethane co-treated with Dextran Sulfate] results in decreased expression of OR4C123 mRNA (PMID 29950665)
- [titanium dioxide co-treated with Azoxymethane co-treated with Dextran Sulfate] results in decreased expression of OR4C124 mRNA (PMID 29950665)
- [titanium dioxide co-treated with Azoxymethane co-treated with Dextran Sulfate] results in increased expression of OR4C127 mRNA (PMID 29950665)
- [titanium dioxide co-treated with Azoxymethane co-treated with Dextran Sulfate] results in decreased expression of OR4C15 mRNA (PMID 29950665)
